ubap1 (ZFIN:ZDB-GENE-040426-950)
Organism: Danio rerio
Type: Gene Ontology causal activity model

Annotated activities:
- ubap1 acts causally upstream of or within axon extension [mutant phenotype: PMID 31203368]